A compound

[Properties]
* Formula: C22H34N10O15P2R2

[Reactions]
* NAD+ + Protein-L-arginine <=> Nicotinamide + this compound (R00555, EC 2.4.2.31)
* this compound + H2O <=> ADP-ribose + Protein-L-arginine (R07626, EC 3.2.2.19)

This compound is Protein-omega-N-(ADP-D-ribosyl)-L-arginine.
KEGG compound C16011
Also called: Protein-Nomega-(ADP-D-ribosyl)-L-arginine; Nomega-(ADP-D-ribosyl)-protein-L-arginine

[Comment]
* Generic compound in reaction hierarchy

[Cross-references]
* PubChem: 47205322
